(D-firefly luciferyl)adenylate (cpd35601) in ModelSEED biochemistry

formula C21H19N7O9PS2, charge -1, mass 608.516; SMILES Nc1ncnc2c1ncn2[C@@H]1O[C@H](COP(=O)([O-])OC(=O)[C@H]2CSC(c3nc4ccc(O)cc4s3)=N2)[C@@H](O)[C@H]1O; InChIKey DVLIEEOCYVGZDS-RIWZETFMSA-M

MetaCyc CPD-20210

Formed in:
- ATP + H+ + Photinus luciferin <=> PPi + (D-firefly luciferyl)adenylate (rxn47812)
Consumed in:
- O2 + (D-firefly luciferyl)adenylate <=> AMP + H+ + hn + firefly oxyluciferin-dioxetanone (rxn43288)